ARID1B (Homo sapiens): relations recorded in Comparative Toxicogenomics Database
Pathway Commons computed the links between genes from records about chemicals. Many just mean that two genes share a chemical or a treatment in the cited papers.

ARID1B has its state changed by AQP7 [PMID 11972053, 32406909]; AQP9 [PMID 11972053, 19341753, 32406909]; AS3MT [PMID 28537708, 32406909]; CTSL [PMID 23968587, 32406909]; GSTO1 [PMID 16930657, 32406909]; OGA; PNP [PMID 12928150, 19248796, 32406909]; SLCO1B1 [PMID 16479312, 32406909].
ARID1B is affected by 2,4,6-tribromophenol [PMID 31675489]; 2,4-dibromophenyl 2,4,6-tribromophenyl ether [PMID 31675489]; 3,3',5,5'-tetrabromobisphenol A [PMID 31675489]; 4,4'-sulfonyldiphenol [PMID 31601247]; Aflatoxin B2 alpha [PMID 30157460]; Arsenic Trioxide [PMID 20458559]; CGP 52608 [PMID 28238834]; FR900359 [PMID 37730182]; acrolein [PMID 32699268]; aflatoxin B1 [PMID 30157460]; alpha-pinene [PMID 32699268]; aristolochic acid A [PMID 33212167]; arsenite(3-) [PMID 32406909]; benzo[a]pyrene [PMID 20064835, 20106945, 21632981, 22316170, 27901495, 30157460]; benzo[e]pyrene [PMID 30157460]; bisphenol A [PMID 31675489]; butanal [PMID 26079696]; caffeine [PMID 35688186]; cisplatin [PMID 27392435, 27594783]; crocidolite asbestos [PMID 17331233]; dicrotophos [PMID 28302478]; doxorubicin [PMID 29803840]; enzyme inhibitor [PMID 23301498]; ethyl methanesulfonate [PMID 23649840]; formaldehyde [PMID 23649840].
ARID1B is affected by methapyrilene [PMID 30157460]; methyl methanesulfonate [PMID 23649840]; methylmercury chloride [PMID 28001369]; ozone [PMID 32699268, 35430440]; trichostatin A [PMID 28542535]; valproic acid [PMID 25979313, 28001369, 29154799]; volatile organic compound [PMID 32699268].
ARID1B is in a complex with G3BP1; RORA.